MNXR191773: (+)-trans-carveol dehydrogenase

Reaction: (S)-carvone (MNXM1370993) + Reduced 2,6-Dichlorophenolindophenol (MNXM3706) = (1R,5S)-carveol (MNXM1371223) + 2,6-dichloroindophenol (MNXM4271)
Mass and charge balanced.
Compounds:
- (S)-carvone (MNXM1370993; chebi:15399), C10H14O, charge 0, SMILES C=C(C)[C@H]1CC=C(C)C(=O)C1
- Reduced 2,6-Dichlorophenolindophenol (MNXM3706; chebi:179421), C12H9Cl2NO2, charge 0, SMILES OC1=CC=C(NC2=CC(Cl)=C(O)C(Cl)=C2)C=C1
- (1R,5S)-carveol (MNXM1371223; chebi:15388), C10H16O, charge 0, SMILES C=C(C)[C@H]1CC=C(C)[C@H](O)C1
- 2,6-dichloroindophenol (MNXM4271; chebi:945), C12H7Cl2NO2, charge 0, SMILES O=C1C(Cl)=CC(=NC2=CC=C(O)C=C2)C=C1Cl

The same reaction in each source database:
- ModelSEED rxn25946 ((+)-trans-carveol dehydrogenase; RXN-9947.c): 2,6-dichloroindophenol + (+)-trans-Carveol = H+ + Reduced 2,6-Dichlorophenolindophenol + (+)-(S)-Carvone
